picene
Homo sapiens, Comparative Toxicogenomics Database, MeSH C056699

Picene results in increased expression of mRNA:
- ABCC5, AHRR, ALDH1A3, ALDH3A1, AMER2, ATOH8, BPIFA4P, CCNG2, CNTNAP3, CYP1A1, CYP1B1-AS1, DDIT4, GDF1, H1-3, H1-4, H1-5, H3C7, H4C5, H4C8, H2AC12, IER3, IL17REL, MAGED4, MYC, NOTCH3, RMRP, RN7SK, RN7SL1, RN7SL2, RNA18S5, RNA28S5, RNA45S5, RNU4-1, RNU4-2, RNVU1-7, RPPH1, RUNX2, SCARNA10, SCARNA13, SCARNA16, SCARNA2, SLC34A3, SNORA73A, SNORA73B, SNORD3A, SNORD3B-2, STC2, TRIM39-RPP21, TSPEAR (PMID 32251684)

Picene results in decreased expression of mRNA:
- ABHD2, ADORA1, CEBPB, CELSR2, CTSD, CXCL12, DEPDC1-AS1, FAM47E, FMN1, KCNK6, KRT19, LRRC37A6P, PGR, PHOSPHO2-KLHL23, PKIB, RARA, RET, RGPD6, SEMA3B, SIAH2, SLC7A2, TFAP2C, WNT4, XBP1 (PMID 32251684)

Picene binds to protein:
- ESR1 (PMID 32251684)
